A KEGG ortholog group

Pathways:
- Cell cycle - yeast (map04111)
- Meiosis - yeast (map04113)

This ortholog is G2/mitotic-specific cyclin 3/4.
KEGG ortholog K06659
Symbol: CLB3_4

Genes in model organisms:
- Saccharomyces cerevisiae (budding yeast): CLB3, CLB4

References:
- Bensen ES et al. The mitotic cyclins Clb2p and Clb4p affect morphogenesis in Candida albicans. Mol Biol Cell 16:3387-400 (2005) PMID:15888543
